# 5'-oxoaverantin cyclase / versicolorin B synthase
KEGG ortholog K17646
Symbol: VBS
EC: 4.2.1.142, 4.2.1.143

## Reactions catalysed
Versiconal <=> Versicolorin B + H2O (R10402)
5'-Oxoaverantin <=> (1'S,5'S)-Averufin + H2O (R10475)

## Pathways
Aflatoxin biosynthesis (map00254)
Metabolic pathways (map01100)
Biosynthesis of secondary metabolites (map01110)

## Modules
Aflatoxin biosynthesis, malonyl-CoA => aflatoxin B1 (M00937)

## Functional classification
Enzymes > 4. Lyases > 4.2  Carbon-oxygen lyases > 4.2.1  Hydro-lyases > 4.2.1.142  5'-oxoaverantin cyclase
Enzymes > 4. Lyases > 4.2  Carbon-oxygen lyases > 4.2.1  Hydro-lyases > 4.2.1.143  versicolorin B synthase

## Cross-references
GO: 0046572

## References
Sakuno E et al. Aspergillus parasiticus cyclase catalyzes two dehydration steps in aflatoxin biosynthesis. Appl Environ Microbiol 71:2999-3006 (2005) doi:10.1128/AEM.71.6.2999-3006.2005
